MNXR206532: reaction in the MetaNetX namespace

Reaction: 3beta-hydroxy-5-cholestene-27-oate + 2 H(+) + NADPH = 3beta-hydroxy-5-cholestenal + NADP(+) + H2O
Mass and charge balanced.
Compounds:
- 3beta-hydroxy-5-cholestene-27-oate (MNXM1560306; vmhM:CE1292), C27H43O3, charge -1, SMILES CC(CCC[C@H](C)[C@@H]1CC[C@@H]2[C@H]3CC=C4C[C@H](O)CC[C@@]4(C)[C@@H]3CC[C@]21C)C(=O)[O-]
- H(+) (MNXM1; mnx:PROTON), H, charge 1, SMILES [H+]
- NADPH (MNXM738702; chebi:57783), C21H26N7O17P3, charge -4, SMILES NC(=O)C1=CN([C@@H]2O[C@H](COP(=O)([O-])OP(=O)([O-])OC[C@H]3O[C@@H](N4C=NC5=C4N=CN=C5N)[C@H](OP(=O)([O-])[O-])[C@@H]3O)[C@@H](O)[C@H]2O)C=CC1
- 3beta-hydroxy-5-cholestenal (MNXM1560308; vmhM:CE1298), C27H44O2, charge 0, SMILES CC(C=O)CCC[C@H](C)[C@@H]1CC[C@@H]2[C@H]3CC=C4C[C@H](O)CC[C@@]4(C)[C@@H]3CC[C@]21C
- NADP(+) (MNXM5; chebi:58349), C21H25N7O17P3, charge -3, SMILES NC(=O)C1=CC=C[N+]([C@@H]2O[C@H](COP(=O)([O-])OP(=O)([O-])OC[C@H]3O[C@@H](N4C=NC5=C4N=CN=C5N)[C@H](OP(=O)([O-])[O-])[C@@H]3O)[C@@H](O)[C@H]2O)=C1
- H2O (WATER; mnx:WATER), H2O, charge 0, SMILES [H]O[H]

The same reaction in each source database:
- VMH RE1830C: Water + Nicotinamide adenine dinucleotide phosphate + 3beta-hydroxy-5-cholestenal => 2 h + Nicotinamide adenine dinucleotide phosphate - reduced + 3beta-hydroxy-5-cholestene-27-oate
- VMH RE1830M: Water + Nicotinamide adenine dinucleotide phosphate + 3beta-hydroxy-5-cholestenal => 2 h + Nicotinamide adenine dinucleotide phosphate - reduced + 3beta-hydroxy-5-cholestene-27-oate
